IMP biosynthesis via de novo pathway in Buchnera aphidicola subsp. Acyrthosiphon pisum (strain APS) (Acyrthosiphon pisum symbiotic bacterium)

Class: Purine metabolism

Sub-pathway: 5-amino-1-(5-phospho-D-ribosyl)imidazole-4-carboxamide from 5-amino-1-(5-phospho-D-ribosyl)imidazole-4-carboxylate
Step 2 of 2: Adenylosuccinate lyase, gene purB (BU263), UniProt P57351, EC 4.3.2.2
  N(6)-(1,2-dicarboxyethyl)-AMP => fumarate + AMP [RHEA:16853]
  (2S)-2-[5-amino-1-(5-phospho-beta-D-ribosyl)imidazole-4-carboxamido]succinate => 5-amino-1-(5-phospho-beta-D-ribosyl)imidazole-4-carboxamide + fumarate [RHEA:23920]

Sub-pathway: 5-formamido-1-(5-phospho-D-ribosyl)imidazole-4-carboxamide from 5-amino-1-(5-phospho-D-ribosyl)imidazole-4-carboxamide (10-formyl THF route)
Step 1 of 1: Bifunctional purine biosynthesis protein PurH, gene purH (BU031), UniProt P57143, EC 2.1.2.3, 3.5.4.10
  (6R)-10-formyltetrahydrofolate + 5-amino-1-(5-phospho-beta-D-ribosyl)imidazole-4-carboxamide = 5-formamido-1-(5-phospho-D-ribosyl)imidazole-4-carboxamide + (6S)-5,6,7,8-tetrahydrofolate [RHEA:22192]
  IMP + H2O = 5-formamido-1-(5-phospho-D-ribosyl)imidazole-4-carboxamide [RHEA:18445]
  Evidence for the pathway: by sequence model

Sub-pathway: IMP from 5-formamido-1-(5-phospho-D-ribosyl)imidazole-4-carboxamide
Step 1 of 1: Bifunctional purine biosynthesis protein PurH, gene purH (BU031), UniProt P57143, EC 2.1.2.3, 3.5.4.10
  (6R)-10-formyltetrahydrofolate + 5-amino-1-(5-phospho-beta-D-ribosyl)imidazole-4-carboxamide = 5-formamido-1-(5-phospho-D-ribosyl)imidazole-4-carboxamide + (6S)-5,6,7,8-tetrahydrofolate [RHEA:22192]
  IMP + H2O = 5-formamido-1-(5-phospho-D-ribosyl)imidazole-4-carboxamide [RHEA:18445]
  Evidence for the pathway: by sequence model
